n-TUtca2 mouse PMID:20805887
GO-CAM causal activity model. Organism: Mus musculus.

Activities:
1. activity of n-TUtca2 [PMID 20805887]
   is causally upstream of or within skin development [PMID 20805887]

2. activity of n-TUtca2 [PMID 20805887]
   is causally upstream of or within multicellular organism growth [PMID 20805887]

3. activity of n-TUtca2 [PMID 20805887]
   is causally upstream of or within determination of adult lifespan [PMID 20805887]

4. activity of n-TUtca2 [PMID 20805887]
   is causally upstream of or within epidermis development [PMID 20805887]

5. activity of n-TUtca2 [PMID 20805887]
   is causally upstream of or within hair follicle morphogenesis [PMID 20805887]

6. activity of n-TUtca2 [PMID 20805887]
   is causally upstream of or within anagen [PMID 20805887]

7. activity of n-TUtca2 [PMID 20805887]
   is causally upstream of or within keratinocyte differentiation [PMID 20805887]

8. activity of n-TUtca2 [PMID 20805887]
   is causally upstream of or within keratinocyte apoptotic process [PMID 20805887]

9. antioxidant activity, enabled by n-TUtca2 [PMID 20805887]

Gene products: n-TUtca2